Pathway figure: The hypoxia inducible factor HIF-1 functions as both a positive and negative modulator of aging
Paper: The hypoxia inducible factor HIF-1 functions as both a positive and negative modulator of aging. Scott F. Leiser, et al. Biol Chem. ;391(10):1131-1137. PMC4018576, F1
Possible Caenorhabditis elegans genes, matched automatically to the figure's text: vhl-1, hif-1, daf-16, ire-1

Caption: Five papers published in 2009 describe a role for HIF-1 as a longevity regulator in C. elegans. Three of these papers (Mehta et al, Muller et al, and Zhang et al.) define the hypoxic response as an important longevity-promoting pathway that is distinct from insulin-like signaling and dietary restriction. Three papers (Zhang et al., Chen et al., Bellier et al.) also identify a longevity-limiting role for HIF-1 (deletion increases life span), but differ on the downstream mechanism. Zhang et al. report that life span extension from loss of HIF-1 requires DAF-16, while Chen et al. report that life span extension from loss of HIF-1 is DAF-16-independent and acting through IRE-1. Bellier et al. do not address potential downstream mechanisms of life span modulation by HIF-1.
